YDR098C-A (SGD:S000007390)
Organism: Saccharomyces cerevisiae S288C
Type: Gene Ontology causal activity model

Annotated activities:
- YDR098C-A has RNA binding [PMID 9582191]
- YDR098C-A acts in retrotransposition [PMID 9582191]
Other statements:
- YDR098C-A (located in retrotransposon nucleocapsid) [PMID 9582191]